3'-azido-3'-deoxythymidine 5'phosphate
Homo sapiens, Comparative Toxicogenomics Database, MeSH C057287

Interactions in context:
- DTYMK protein affects the metabolism of 3'-azido-3'-deoxythymidine 5'phosphate (PMID 28683400)
